Characterised fungal biosynthetic genes: UCS1025A (FunBGCs)

Organism: Acremonium sp. KY4917

Genes, in cluster order
- ucsG (QBC88151.1; 318 aa, +): pyrroline-5-carboxylate reductase UcsG